PPI human module
NERI: network-medicine based integrative approach for disease gene prioritization by relative importance. Sérgio N Simões, et al. BMC Bioinformatics. 2015;16(Suppl 19):S9-S9. PMC4686785, F8

PPI human module. Module 26 with 14 genes (green nodes) belonging to the 129 overlapped genes from 3 studies. This module is related to glutamate receptor signaling pathway, a very important pathway related to schizophrenia.

Candidate Homo sapiens genes, from OCR of the figure and alias matching: TRPC1, PRKACA, MAGI3, PFKFB2, HOMER1, GRID2, PAM, AKAP12, NCALD, SEMA4C, NOS1, APBA1, TNP1, CRIPT, ITPKA, LRRC7, TNP2, RGS2, GIPC1, GLS2, EPB41L1, GRIA4, PRKG1, SPAG1, PRKCB, TRPC7, S100A3, ITPR2, TRPC6, NRGN, RHO, ASIC3, AFAP1, PLCG2, DGKZ, PRKCE, DLGAP2, APP, PLCD3, PTEN, PLCH2, ERAS, ARFGEF2, SYNJ2, AGAP2, CCL14, WASF3
